Organism: Rhodopirellula baltica (strain DSM 10527 / NCIMB 13988 / SH1)

Member: Phosphomethylpyrimidine synthase, gene thiC (RB7206), UniProt Q7UP26, EC 4.1.99.17
  5-amino-1-(5-phospho-beta-D-ribosyl)imidazole + S-adenosyl-L-methionine = 4-amino-2-methyl-5-(phosphooxymethyl)pyrimidine + CO + 5'-deoxyadenosine + formate + L-methionine + 3 H(+) [RHEA:24840]
  Cofactors: [4Fe-4S] cluster
  Function: Catalyzes the synthesis of the hydroxymethylpyrimidine phosphate (HMP-P) moiety of thiamine from aminoimidazole ribotide (AIR) in a radical S-adenosyl-L-methionine (SAM)-dependent reaction.
  Evidence for the pathway: by sequence model
Member: Thiazole synthase, gene thiG (RB4651), UniProt Q7US84, EC 2.8.1.10
  [ThiS sulfur-carrier protein]-C-terminal-Gly-aminoethanethioate + 2-iminoacetate + 1-deoxy-D-xylulose 5-phosphate = [ThiS sulfur-carrier protein]-C-terminal Gly-Gly + 2-[(2R,5Z)-2-carboxy-4-methylthiazol-5(2H)-ylidene]ethyl phosphate + 2 H2O + H(+) [RHEA:26297]
  Location: Cytoplasm
  Function: Catalyzes the rearrangement of 1-deoxy-D-xylulose 5-phosphate (DXP) to produce the thiazole phosphate moiety of thiamine. Sulfur is provided by the thiocarboxylate moiety of the carrier protein ThiS. In vitro, sulfur can be provided by H(2)S.
  Evidence for the pathway: by sequence model

Sub-pathway: thiamine phosphate from 4-amino-2-methyl-5-diphosphomethylpyrimidine and 4-methyl-5-(2-phosphoethyl)-thiazole
Step 1 of 1: Thiamine-phosphate synthase, gene thiE (RB6331), UniProt Q7UQH1, EC 2.5.1.3
  2-[(2R,5Z)-2-carboxy-4-methylthiazol-5(2H)-ylidene]ethyl phosphate + 4-amino-2-methyl-5-(diphosphooxymethyl)pyrimidine + 2 H(+) = thiamine phosphate + CO2 + diphosphate [RHEA:47844]
  2-(2-carboxy-4-methylthiazol-5-yl)ethyl phosphate + 4-amino-2-methyl-5-(diphosphooxymethyl)pyrimidine + 2 H(+) = thiamine phosphate + CO2 + diphosphate [RHEA:47848]
  4-methyl-5-(2-phosphooxyethyl)-thiazole + 4-amino-2-methyl-5-(diphosphooxymethyl)pyrimidine + H(+) = thiamine phosphate + diphosphate [RHEA:22328]
  Cofactors: Mg(2+)
  Function: Condenses 4-methyl-5-(beta-hydroxyethyl)thiazole monophosphate (THZ-P) and 2-methyl-4-amino-5-hydroxymethyl pyrimidine pyrophosphate (HMP-PP) to form thiamine monophosphate (TMP).

Sub-pathway: thiamine diphosphate from thiamine phosphate
Step 1 of 1: Thiamine-monophosphate kinase, gene thiL (RB6809), UniProt Q7UPP0, EC 2.7.4.16
  thiamine phosphate + ATP = thiamine diphosphate + ADP [RHEA:15913]
  Evidence for the pathway: by sequence model

Pathway: thiamine diphosphate biosynthesis (cofactor biosynthesis) in Rhodopirellula baltica (strain DSM 10527 / NCIMB 13988 / SH1).
